Ruthenium Red
Bos taurus, Comparative Toxicogenomics Database, MeSH D012430

Effects on cell and tissue processes:
- Cinnarizine inhibits the reaction [Ruthenium Red results in decreased release of sequestered calcium ion into cytosol], in Adrenal Medulla, Mitochondria (PMID 7540145)
- Diltiazem inhibits the reaction [Sodium Chloride inhibits the reaction [Ruthenium Red results in decreased release of sequestered calcium ion into cytosol]], in Adrenal Medulla, Mitochondria (PMID 7540145)
- Flunarizine inhibits the reaction [Ruthenium Red results in decreased release of sequestered calcium ion into cytosol], in Adrenal Medulla, Mitochondria (PMID 7540145)
- Lidoflazine inhibits the reaction [Ruthenium Red results in decreased release of sequestered calcium ion into cytosol], in Adrenal Medulla, Mitochondria (PMID 7540145)
- lubeluzole inhibits the reaction [Ruthenium Red results in decreased release of sequestered calcium ion into cytosol], in Adrenal Medulla, Mitochondria (PMID 7540145)
- Nitrendipine inhibits the reaction [Sodium Chloride inhibits the reaction [Ruthenium Red results in decreased release of sequestered calcium ion into cytosol]], in Adrenal Medulla, Mitochondria (PMID 7540145)
- Penfluridol inhibits the reaction [Ruthenium Red results in decreased release of sequestered calcium ion into cytosol], in Adrenal Medulla, Mitochondria (PMID 7540145)
- R 56865 inhibits the reaction [Ruthenium Red results in decreased release of sequestered calcium ion into cytosol], in Adrenal Medulla, Mitochondria (PMID 7540145)
- Ruthenium Red results in decreased release of sequestered calcium ion into cytosol, in Adrenal Medulla, Mitochondria (PMID 7540145)
- sabeluzole inhibits the reaction [Ruthenium Red results in decreased release of sequestered calcium ion into cytosol], in Adrenal Medulla, Mitochondria (PMID 7540145)
- Sodium Chloride inhibits the reaction [Ruthenium Red results in decreased release of sequestered calcium ion into cytosol], in Adrenal Medulla, Mitochondria (PMID 7540145)
